Pantothenate and CoA Biosynthesis in Helicobacter pylori 26695
Subsystem of iIT341, a genome-scale metabolic model of Helicobacter pylori 26695. It holds 11 reactions and 6 genes.

reaction | equation | compartment | EC | gene rule | PMID
ACPS: Acyl Carrier Protein Synthase | CoA + H2O → 2 H+ + Pantetheine 4'-phosphate + Adenosine 3',5'-bisphosphate | cytosol | 3.6.1.- | acpS [HP0808] | -
PTPATi: Pantetheine-phosphate adenylyltransferase | ATP + H+ + Pantetheine 4'-phosphate → Dephospho-CoA + Diphosphate | cytosol | 2.7.7.3 | coaD [HP1475] | -
DPCOAK: Dephospho-CoA kinase | ATP + Dephospho-CoA → ADP + CoA + H+ | cytosol | 2.7.1.24 | coaE [HP0831] | -
BPNT: 3',5'-bisphosphate nucleotidase | H2O + Adenosine 3',5'-bisphosphate → AMP + Phosphate | cytosol | 3.1.3.7, 3.1.3.97 | - | -
ASP1DC: Aspartate 1-decarboxylase | L-Aspartate + H+ → Beta-Alanine + CO2 | cytosol | 4.1.1.15, 4.1.1.11 | HP0034 | -
PANTS: Pantothenate synthase | Beta-Alanine + ATP + (R)-Pantoate → AMP + H+ + (R)-Pantothenate + Diphosphate | cytosol | 6.3.2.1 | panC [HP0006] | -
PNTK: Pantothenate kinase | ATP + (R)-Pantothenate → D-4'-Phosphopantothenate + ADP + H+ | cytosol | 2.7.1.33 | - | -
PPNCL2: Phosphopantothenate-cysteine ligase | D-4'-Phosphopantothenate + CTP + L-Cysteine → N-((R)-4-Phosphopantothenoyl)-L-cysteine + CMP + H+ + Diphosphate | cytosol | 6.3.2.5 | - | -
PPCDC: Phosphopantothenoylcysteine decarboxylase | N-((R)-4-Phosphopantothenoyl)-L-cysteine + H+ → CO2 + Pantetheine 4'-phosphate | cytosol | 4.1.1.36 | - | -
MOHMT: 3-methyl-2-oxobutanoate hydroxymethyltransferase | 3-Methyl-2-oxobutanoate + H2O + 5,10-Methylenetetrahydrofolate → 2-Dehydropantoate + 5,6,7,8-Tetrahydrofolate | cytosol | 2.1.2.11 | panB [HP1058] | -
DPR: 2-dehydropantoate 2-reductase | 2-Dehydropantoate + H+ + NADPH → NADP+ + (R)-Pantoate | cytosol | 1.1.1.169 | - | -